Automatic matches of the figure's words to Homo sapiens gene names (unchecked): CBL, EGFR, CHD8, HLA-DRB1, CDK2
Automatic matches of the figure's words to Mus musculus gene names (unchecked): Cbl, Egfr, Chd8, Cdk2

Caption: A model for CHD8 regulation of G1 length and S phase entry. Loss-of-function of a single CHD8 allele shortens the G1 phase of the cell cycle in neural stem cells by relieving transcriptional repression of the MAPK pathway and cyclins E. Truncated G1 causes overproliferation of cortical progenitors by accelerating the cell cycle and by promoting self-renewing divisions at the expense of neurogenic ones.
Paper: Autism-associated CHD8 keeps proliferation of human neural progenitors in check by lengthening the G1 phase of the cell cycle. Emma Coakley-Youngs, et al. Biol Open. 2022 Sep 15;11(9):bio058941. PMC9548376, F6
Pathway figure: Autism-associated CHD8 keeps proliferation of human neural progenitors in check by lengthening the G1 phase of the cell cycle
